Regulon: nemR regulon
Organism: Escherichia coli K-12 MG1655
Source: CoryneRegNet 7
Regulator gene: b1649, DNA-binding transcriptional repressor NemR

Repressed targets (3):
Operon starting at b1649
  - gloA (b1651), lactoylglutathione lyase: experimental (RegulonDB)
  - nemA (b1650), N-ethylmaleimide reductase: experimental (RegulonDB)
  - nemR (b1649), DNA-binding transcriptional repressor NemR: site TAGACCGACTGGTCTA, experimental (RegulonDB)
